OXR1 (SGD:S000006117)
GO-CAM causal activity model. Organism: Saccharomyces cerevisiae S288C.

Other statements:
- OXR1 (located in mitochondrion) [direct assay: PMID 15060142]